MCOLN3
Organism: Homo sapiens
Identifier: Q8TDD5
Protein name: Mucolipin-3

Regulation collected from pathway and interaction resources:
MCOLN1 (Mucolipin-1) activates MCOLN3 [TRIP; PMID 16606612, 19522758, 19557826, 19885840, 20736310, 23469151]
MCOLN2 (Mucolipin-2) activates MCOLN3 [TRIP; PMID 16606612, 19557826, 20736310, 23469151]
TRPV5 (Transient receptor potential cation channel subfamily V member 5) activates MCOLN3 [TRIP; PMID 23469151]
E2F4 (Transcription factor E2F4) regulates transcription of MCOLN3 [HTRIdb; PMID 17531812]

Intercellular roles and location: intracellular, ion channel, peripheral, plasma membrane, receptor, transmembrane, transporter